Irf2 (interferon regulatory factor 2)
Mus musculus, TRRUST v2

Content: regulatory links found by sentence-based text mining and checked by hand

Activated targets (1):
- H4c14 (H4 clustered histone 14): PMID 12738767

Repressed targets (1):
- Cxcl11 (chemokine (C-X-C motif) ligand 11): PMID 17202361

Targets, direction not stated (1):
- Ifnb1 (interferon beta 1, fibroblast): PMID 15494505
